Organism: Homo sapiens
Source: UniProt family, family

Members (3):
- PCYT1A, PCYT1B, PCYT2

Category: Cytidylyltransferase